Organism: Neisseria gonorrhoeae (strain ATCC 700825 / FA 1090)

Sub-pathway: AMP from ADP
Step 1 of 1: Adenylate kinase, gene adk (NGO_0400), UniProt Q5F9J3, EC 2.7.4.3
  AMP + ATP = 2 ADP [RHEA:12973]
  Location: Cytoplasm
  Evidence for the pathway: by sequence model

Sub-pathway: AMP from adenine
Step 1 of 1: Adenine phosphoribosyltransferase, gene apt (NGO_1311), UniProt Q5F774, EC 2.4.2.7
  AMP + diphosphate = 5-phospho-alpha-D-ribose 1-diphosphate + adenine [RHEA:16609]
  Location: Cytoplasm
  Evidence for the pathway: by sequence model

Pathway: AMP biosynthesis via salvage pathway (purine metabolism) in Neisseria gonorrhoeae (strain ATCC 700825 / FA 1090).
